Regulator: VPS4A
Type: protein
Organism: Homo sapiens
Identifier: Q9UN37
Protein name: Vacuolar protein sorting-associated protein 4A

Targets:
1. VPS4A up-regulates the activity of CHMP2A by cleavage. PMID 30989108
2. VPS4A up-regulates the activity of CHMP3 by cleavage. PMID 30989108